Curated chemical-gene interactions, Comparative Toxicogenomics Database
Organism: Homo sapiens

The compound results in decreased activity of protein:
- ABCB1 (PMID 28669723)

The compound results in decreased phosphorylation of protein:
- STAT3 (PMID 28669723)

Interactions in context:
- [the compound co-treated with PF-4708671] results in increased expression of BBC3 protein (PMID 26242912)
- [the compound co-treated with PF-4708671] results in increased expression of BCL2L11 protein modified form (PMID 26242912)
- [the compound results in increased susceptibility to Vincristine] which results in increased phosphorylation of H2AX protein (PMID 28669723)
- [the compound results in increased susceptibility to Vincristine] which results in increased cleavage of PARP1 protein (PMID 28669723)
- [the compound results in increased susceptibility to Vincristine] which results in increased phosphorylation of RB1 protein (PMID 28669723)

Effects on cell and tissue processes:
- [the compound results in increased susceptibility to Vincristine] which results in increased apoptotic process, in Mouth, Cell Line, Tumor (PMID 28669723)
- [the compound results in increased susceptibility to Vincristine] which results in decreased cell growth, in Mouth, Cell Line, Tumor (PMID 28669723)
- [the compound results in increased susceptibility to Vincristine] which results in increased negative regulation of mitotic cell cycle, in Mouth, Cell Line, Tumor (PMID 28669723)
- [the compound co-treated with PF-4708671] results in increased positive regulation of apoptotic process, in HCT116 Cells (PMID 26242912)

Compound: NVP-BSK805 (MeSH C553194)
